Protein lipoylation via endogenous pathway in Phenylobacterium zucineum (strain HLK1)

Class: Protein modification

Sub-pathway: protein N(6)-(lipoyl)lysine from octanoyl-[acyl-carrier-protein]
Step 2 of 2: Lipoyl synthase, gene lipA (PHZ_c1737), UniProt B4RBV1, EC 2.8.1.8
  [[Fe-S] cluster scaffold protein carrying a second [4Fe-4S](2+) cluster] + N(6)-octanoyl-L-lysyl-[protein] + 2 oxidized [2Fe-2S]-[ferredoxin] + 2 S-adenosyl-L-methionine + 4 H(+) = [[Fe-S] cluster scaffold protein] + N(6)-[(R)-dihydrolipoyl]-L-lysyl-[protein] + 4 Fe(3+) + 2 hydrogen sulfide + 2 5'-deoxyadenosine + 2 L-methionine + 2 reduced [2Fe-2S]-[ferredoxin] [RHEA:16585]
  Cofactors: [4Fe-4S] cluster
  Location: Cytoplasm
  Evidence for the pathway: by sequence model
